Organism: Mycoplasmoides pneumoniae (strain ATCC 29342 / M129 / Subtype 1) (Mycoplasma pneumoniae)

Sub-pathway: 5-phospho-alpha-D-ribose 1-diphosphate from D-ribose 5-phosphate (route I)
Step 1 of 1: Ribose-phosphate pyrophosphokinase, gene prs (MPN_073), UniProt P75044, EC 2.7.6.1
  D-ribose 5-phosphate + ATP = 5-phospho-alpha-D-ribose 1-diphosphate + AMP + H(+) [RHEA:15609]
  Cofactors: Mg(2+)
  Location: Cytoplasm
  Function: Involved in the biosynthesis of the central metabolite phospho-alpha-D-ribosyl-1-pyrophosphate (PRPP) via the transfer of pyrophosphoryl group from ATP to 1-hydroxyl of ribose-5-phosphate (Rib-5-P).
  Evidence for the pathway: by sequence model

Pathway: 5-phospho-alpha-D-ribose 1-diphosphate biosynthesis (metabolic intermediate biosynthesis) in Mycoplasmoides pneumoniae (strain ATCC 29342 / M129 / Subtype 1) (Mycoplasma pneumoniae).
